Reaction: GDP + (GlcNAc)2(Man)1(PP-Dol)1 = GDP-alpha-D-mannose + beta-D-Galactopyranosyl-(1->4)-beta-D-galactopyranosyl-(1->4)-D-galactose
Not balanced or not checked.

The same reaction in each source database:
- ModelSEED: GDP-mannose + Glycan = GDP + (GlcNAc)2(Man)1(PP-Dol)1

Names: R_R05972_c

Source identifiers: ModelSEED rxn31487
MetaNetX MNXR179830
